RHEA:87115: (2E,5Z)-hexadecadienoyl-CoA + H2O = (3R)-hydroxy-(5Z)-hexadecenoyl-CoA

Left side:
- (2E,5Z)-hexadecadienoyl-CoA [(2E,5Z)-hexadecadi-2,5-enoyl-CoA(4−)]: CHEBI:232910; formula C37H58N7O17P3S, charge -4; SMILES CCCCCCCCCC/C=C\C/C=C/C(=O)SCCNC(=O)CCNC(=O)[C@H](O)C(C)(C)COP(=O)([O-])OP(=O)([O-])OC[C@H]1O[C@@H](n2cnc3c(N)ncnc32)[C@H](O)[C@@H]1OP(=O)([O-])[O-]
- H2O [water]: CHEBI:15377; formula H2O, charge 0; SMILES O
Right side:
- (3R)-hydroxy-(5Z)-hexadecenoyl-CoA [(3R,5Z)-hydroxyhexadec-5-enoyl-CoA(4−)]: CHEBI:235456; formula C37H60N7O18P3S, charge -4; SMILES CCCCCCCCCC/C=C\C[C@@H](O)CC(=O)SCCNC(=O)CCNC(=O)[C@H](O)C(C)(C)COP(=O)([O-])OP(=O)([O-])OC[C@H]1O[C@@H](n2cnc3c(N)ncnc32)[C@H](O)[C@@H]1OP(=O)([O-])[O-]
Reaction SMILES (left to right): CCCCCCCCCC/C=C\C/C=C/C(=O)SCCNC(=O)CCNC(=O)[C@H](O)C(C)(C)COP(=O)([O-])OP(=O)([O-])OC[C@H]1O[C@@H](N2C=NC3=C2N=CN=C3N)[C@H](O)[C@@H]1OP(=O)([O-])[O-].[H]O[H]>>CCCCCCCCCC/C=C\C[C@@H](O)CC(=O)SCCNC(=O)CCNC(=O)[C@H](O)C(C)(C)COP(=O)([O-])OP(=O)([O-])OC[C@H]1O[C@@H](N2C=NC3=C2N=CN=C3N)[C@H](O)[C@@H]1OP(=O)([O-])[O-]
Status: preliminary, chemically balanced.
Comment: Inferred from experimental evidence in parent RHEA:78931.
Specific form of: a long-chain (3R)-hydroxyacyl-CoA = a long-chain (2E)-enoyl-CoA + H2O (RHEA:78931)

Enzymes curated in Swiss-Prot (3 proteins, 3 organisms):
- Homo sapiens (Human): HSD17B4, Peroxisomal multifunctional enzyme type 2 (P51659; physiological direction left-to-right; curator inference; PMID:15060085)
- Mus musculus (Mouse): Hsd17b4, Peroxisomal multifunctional enzyme type 2 (P51660; physiological direction left-to-right; by similarity)
- Rattus norvegicus (Rat): Hsd17b4, Peroxisomal multifunctional enzyme type 2 (P97852; physiological direction left-to-right; by similarity)

Literature: PMID:7042878, PMID:34532
